Organism: Homo sapiens

Receptors in cell-cell communication lists:
1. IL1R1/2: listed by Kirouac 2010

Ligand: interleukin 1, beta (IL1B)